Reaction: L-cysteine:NAD+ oxidoreductase
KEGG reaction R00892
Also called: NADH:L-cystine oxidoreductase

Equation
2 L-Cysteine + NAD+ <=> L-Cystine + H+ + NADH

Compounds
- NAD+ (C00003, C21H28N7O14P2)
- NADH (C00004, C21H29N7O14P2)
- H+ (C00080, H)
- L-Cysteine (C00097, C3H7NO2S)
- L-Cystine (C00491, C6H12N2O4S2)

Substrate-product pairs
- NAD+ / NADH (RC00001)
- L-Cysteine / L-Cystine (RC00011)

Pathways
- Cysteine and methionine metabolism (map00270)
- Metabolic pathways (map01100)

Enzymes
- cystine reductase (EC 1.8.1.6)

Cross-references
- RHEA: 20600
